# Fgf7
Organism: Mus musculus
Protein name: Fibroblast growth factor 7

Receptors in cell-cell communication lists:
1. Fgfr2 (Fibroblast growth factor receptor 2): listed by Baccin 2020, Cain 2020, CellChatDB v2, CellTalkDB, ConnectomeDB2025, Ding 2016, LIANA mouse consensus, NicheNet v1, Skelly 2018, Yuzwa 2016; FGF signalling; secreted signaling; inferred from the human pair; GrowthFactor; secreted ligand; curators' verdict: correct; PMID 4393358, 16597617, 23403721, 7687739
2. Fgfr1 (Fibroblast growth factor receptor 1): listed by Baccin 2020, Cain 2020, CellChatDB v2, CellTalkDB, ConnectomeDB2025, LIANA mouse consensus, NicheNet v1, OmniPath ligrecextra, Skelly 2018; FGF signalling; secreted signaling; inferred from the human pair; predicted; GrowthFactor; secreted ligand; curators' verdict: correct; PMID 4393358, 23403721, 16597617, 8663044, 25772309
3. Nrp1 (Neuropilin-1): listed by Baccin 2020, Cain 2020, CellTalkDB, ConnectomeDB2025, LIANA mouse consensus, NicheNet v1, OmniPath ligrecextra, Skelly 2018, Yuzwa 2016; inferred from the human pair; predicted; GrowthFactor; secreted ligand; curators' verdict: correct; PMID 22948112, 15695515, 16597617
4. Fgfr3 (Fibroblast growth factor receptor 3): listed by Baccin 2020, Cain 2020, CellTalkDB, LIANA mouse consensus, NicheNet v1, Skelly 2018, Yuzwa 2016; predicted; GrowthFactor; secreted ligand; curators' verdict: incorrect; PMID 16597617, 8663044
5. Fgfr4 (Fibroblast growth factor receptor 4): listed by Baccin 2020, Cain 2020, LIANA mouse consensus, NicheNet v1, Skelly 2018, Yuzwa 2016; predicted; GrowthFactor; secreted ligand; curators' verdict: incorrect; PMID 7680645
6. A0A0J9YUX1: listed by OmniPath ligrecextra; PMID 8663044, 9045692
7. A0A0R4IZY3: listed by OmniPath ligrecextra; PMID 7680645
8. Ddr1 (Epithelial discoidin domain-containing receptor 1): listed by NicheNet v1; predicted
9. E9QK53: listed by OmniPath ligrecextra; stimulation; PMID 7687739, 8663044, 16597617, 7499435, 21071413, 11121055, 25772309, 10339576, 12591959, 1309608, 11714710, 9582367, 10950949, 27192911, 23331499
10. Pik3cb (Phosphatidylinositol 4,5-bisphosphate 3-kinase catalytic subunit beta isoform): listed by NicheNet v1; predicted
11. Pkd1 (Polycystin-1): listed by NicheNet v1; predicted